# hsa-miR-4305

Organism: Homo sapiens
Source: miRTarBase
Content: experimentally tested microRNA to target interactions; genes are those of the organism named

Weak evidence from HITS-CLIP, PMID 19536157 (3):
KIT RANBP6 KIAA1143

Weak evidence from HITS-CLIP, PMID 23313552 (7):
- MXD1 (MAX dimerization protein 1)
- TM4SF1 (transmembrane 4 L six family member 1)
- ZNF799 (zinc finger protein 799)
- TIAL1 (TIA1 cytotoxic granule associated RNA binding protein like 1)
- HOOK3 (hook microtubule tethering protein 3)
- ZNF443 (zinc finger protein 443)
- TNFRSF10B (TNF receptor superfamily member 10b)

Weak evidence from HITS-CLIP, PMID 23824327 (3):
TAOK1 TAS2R30 SREK1

Weak evidence from PAR-CLIP, PMID 20371350 (2):
- FRMD5 (FERM domain containing 5)
- ZNF670 (zinc finger protein 670)

Weak evidence from PAR-CLIP, PMID 22012620 (4):
- ATP6V0E2 (ATPase H+ transporting V0 subunit e2)
- EIF4H (eukaryotic translation initiation factor 4H)
- RNF152 (ring finger protein 152)
- SLC5A8 (solute carrier family 5 member 8)

Weak evidence from PAR-CLIP, PMID 22100165 (1):
- SPART (spartin)

Weak evidence from PAR-CLIP, PMID 22291592 (1):
CSNK1G2

Weak evidence from PAR-CLIP, PMID 23446348 (3):
- CTC1 (CST telomere replication complex component 1)
- PER1 (period circadian regulator 1)
- PPP2CA (protein phosphatase 2 catalytic subunit alpha)

Weak evidence from PAR-CLIP, PMID 23592263 (4):
- KLF6 (KLF transcription factor 6)
- LDHA (lactate dehydrogenase A)
- TSC22D2 (TSC22 domain family member 2)
- UHMK1 (U2AF homology motif kinase 1)

Weak evidence from PAR-CLIP, PMID 26701625 (2):
- GATAD2A (GATA zinc finger domain containing 2A)
- NCAN (neurocan)

Weak evidence from PAR-CLIP, PMID 27292025 (8):
PRAMEF11 PRAMEF4 PRAMEF15 RPL41 PRAMEF26 OCLN TMEM138 PRAMEF9
